Organism: Escherichia coli
Category: Protein

Steps:
1. N-acetylglucosamine repressor (nagC) + Protein mlc (mlc) => NagC DNA-binding transcriptional dual regulator (nagC, mlc)

Proteins:
Protein mlc (mlc, P50456); N-acetylglucosamine repressor (nagC, P0AF20)

Description:
The sugar uptake operon is a polycistronic operon consisting of ptsH, ptsI, and crr. The expression of these genes are controlled by CRP-cAMP DNA-binding transcriptional dual regulator binding at -60.5, -42.5, -63.5, or -48.5 bp in order to activate transcription. As for the repression of the operon, NagC (NagC DNA-binding transcriptional dual regulator) binds to 7, -35.5, 13 or 16 to repress the operon. Other methods of repression include Mlc (Mlc DNA-binding transcriptional repressor) binding to 13 bp site and Cra (Cra DNA-binding transcriptional dual regulator) binding to -55.5

Pathway: Operon: Sugar Uptake Inactivation III (SMP0002210, PW002278)